Vitamin K epoxide reductase complex subunit 1 family
Organism: Homo sapiens
Source: HGNC, mainclass

Members (2):
1. VKORC1, VKORC1L1